Nephron development

Organism: Homo sapiens
Source: Reactome R-HSA-9831926; GO: metanephric nephron development (GO:0072210)

A nephron of an amniote such as mouse or human comprises the glomerulus where small molecules are filtered out of the blood, the proximal tubule and the loop of Henle where small molecules are selectively reabsorbed, the thick ascending limb, the macula densa, the distal convoluted tubule, the connecting tubule, and the collecting duct which drains into the ureter.
Initiation of nephron development occurs at the termini of the branches of the ureteric bud where cells of the ureteric bud interact with cells of the metanephric mesenchyme. Rather than differentiating in place, analysis of cellular migration indicates that progenitors are recruited from the mesenchyme to the developing epithelial elements of the nephron (Lindstrom et al. 2018). The transcriptional program that operates during human nephrogenesis has been mapped in extraordinary detail (Lindstrom et al. 2021). WNT9B secreted by the ureteric bud induces a subset of renal progenitor cells to aggregate and express WNT4, which causes the pre-tubular aggregates to further undergo a mesenchymal to epithelial transition to form renal vesicles (inferred from mouse embryos in Park et al. 2007, reviewed in El-Dahr et al. 2008, Costantini and Kopan 2010, Desgrange and Cereghini 2015). A subset of renal progenitor cells express SIX2 and respond to WNT9B by proliferating to maintain a renewing population of renal progenitors. The reason for the difference in responses may be the local concentration of WNT9B (inferred from mouse embryos in Ramalingam et al. 2018) or the presence of the transcription factor SIX2 (inferred from mouse embryos in Karner et al. 2011).
The renal vesicle becomes polarized early. The distal region contains a gene regulatory network containing LHX1, POU3F3 (BRN1), DLL1, and JAG1. LHX1 is required for proximo-distal differentiation (inferred from mouse embryos in Kobayashi et al. 2005) and POU3F3 participates in elongation of the loop of Henle and formation of the distal convoluted tubule (inferred from mouse embryos in Nakai et al. 2003). The proximal region of the renal vesicle expresses WT1, which directly represses PAX2 to enable formation of podocytes (inferred from mouse homologs in Ryan et al. 1995). The renal vesicle develops into the comma-shaped body in which HNF1B in the distal region activates NOTCH pathway components DLL1, JAG1, and LFNG (inferred from mouse embryos in Heliot et al. 2013). The comma-shaped body in turn develops into the S-shaped body in which HNF1B activates IRX1 and IRX2 in the intermediate region (inferred from mouse embryos in Heliot et al. 2013). Podocytes, the proximal tubule, the intermediate tubule, and the distal tubule then differentiate.
PMID: 18287399, 17537789, 12925600, 15930111, 26378582, 21350016, 29705331, 20493806, 29870722

Part of: Kidney development

Steps, following the curated links (steps without a link are placed after those that make their inputs):

1. HNF1B binds the WNT9B gene
HNF1B + WNT9B gene -> HNF1B:WNT9B gene
Takes place in: nucleoplasm
HNF1B binds conserved sites upstream of the WNT9B coding region and a conserved site in the first intron of the WNT9B gene (inferred from mouse homologs). Based on the expression pattern of HNF1B, the binding is believed to occur in the ureteric bud during nephron development (inferred from mouse embryos). WNT9B secreted by the ureteric bud induces WNT4 expression in the renal vesicle.
Where:
  HNF1B:WNT9B gene = complex of HNF1B, WNT9B gene
Followed by: step 2

2. Expression of WNT9B during nephron development
WNT9B gene [nucleoplasm] -> N4GlycoAsn-PalmS WNT9B [extracellular region]
Positive regulators: HNF1B:WNT9B gene [nucleoplasm] (active unit: HNF1B)
HNF1B binds and activates expression of the WNT9B gene in the ureteric bud (inferred from mouse homologs). In mouse embryos homozygous null for Hnf1b, expression of Wnt9b is completely lost in the nephric duct and the ureteric bud (Lokmane et al. 2010). The homozygous Hnf1b mutants have severely reduced renal development, defective ureteric branching, and few metanephric mesenchyme condensations (Lokmane et al. 2010).
Where:
  N4GlycoAsn-PalmS WNT9B: with N4-glycosyl-L-asparagine, O-palmitoleyl-L-serine at 216
PMID: 20040500
Followed by: step 3

3. Expression of WNT4 during nephron development
WNT4 gene [nucleoplasm] -> N4GlycoAsn-PalmS WNT4 [extracellular region]
Positive regulators: N4GlycoAsn-PalmS WNT9B [extracellular region]
WNT9B secreted from the ureteric bud induces expression of WNT4 in the surrounding metanephric mesenchyme (inferred from mouse homologs). WNT4 promotes epithelialization of pre-tubular aggregates of metanephric mesenchyme, resulting in the formation of renal vesicles. WNT9B also induces proliferation of a subset of metanephric mesenchyme to maintain a pool of nephron progenitors.
Where:
  N4GlycoAsn-PalmS WNT4: with N4-glycosyl-L-asparagine, O-palmitoleyl-L-serine at 212
Leads on, in another pathway, to: WNTs bind the FZD receptor to initiate PCP pathway (in PCP/CE pathway)

4. Expression of LHX1 during nephron development
LHX1 gene -> LHX1
Takes place in: nucleoplasm
Positive regulators: N4GlycoAsn-PalmS WNT4 [extracellular region]
WNT4 activates expression of LHX1 (also called LIM1) in metanephric mesenchyme cells in the developing nephron by a non-canonical mechanism involving calcium influx and activation of CaMKII (CAMK2A, CAMK2B, CAMK2G) (inferred from mouse homologs).
Followed by: step 15

5. Expression of POU3F3 during nephron development
BRN1 gene (POU3F3) -> POU3F3
Takes place in: nucleoplasm
Positive regulators: LHX1 | HNF1B
POU3F3 (also called BRN1) is expressed in distal regions of renal vesicles, S-shaped bodies, and regions of the nephron that develop into the thick ascending limb and the macula densa of the loop of Henle and the distal tubule (inferred from the mouse homolog). LHX1 activates expression of POU3F3 in developing nephrons (inferred from mouse homologs). HNF1B activates expression of POU3F3 in S-shaped bodies of developing nephrons (inferred from mouse homologs). In mouse, missense mutations in Pou3f3 alters numbers and development of nephrons (Rieger et al. 2016) and cause kidney dysfunction (Kumar et al. 2016).
PMID: 27420727, 27003440

6. HNF1B binds the LFNG gene
HNF1B + LFNG gene -> HNF1B:LFNG gene
Takes place in: nucleoplasm
LFNG is expressed at a low level in the distal region of renal vesicles then, as nephron development proceeds, HNF1B binds the promoter of the LFNG gene and enhances expression of LFNG in the distal region of comma-shaped bodies and in the proximal region of S-shaped bodies (inferred from mouse homologs and embryos in Heliot et al. 2013).
Where:
  HNF1B:LFNG gene = complex of HNF1B, LFNG gene
PMID: 23362348
Followed by: step 7

7. Expression of LFNG during nephron development
LFNG gene [nucleoplasm] -> LFNG [Golgi membrane]
Positive regulators: HNF1B:LFNG gene [nucleoplasm] (active unit: HNF1B)
LFNG, a component glycosyltransferase of the NOTCH signaling pathway, is initially expressed at a low level in the distal region of renal vesicles (inferred from mouse embryos in Heliot et al. 2013). In subsequent comma-shaped bodies and S-shaped bodies, HNF1B binds the promoter of the LFNG gene and enhances expression (inferred from mouse homologs in Heliot et al. 2013). LFNG is expressed in the distal region of comma-shaped bodies and in the proximal region of S-shaped bodies, where it appears to play a role in the proximo-distal differentiation of nephrons (inferred from mouse embryos in Heliot et al. 2013).
PMID: 23362348

8. HNF1B binds the HNF4A gene
HNF1B + HNF4A gene -> HNF1B:HNF1A gene
Takes place in: nucleoplasm
HNF1B binds the promoter of the HNF4A gene and activates expression in the distal region of the comma-shaped body and the proximal region of the S-shaped body (inferred from mouse homologs and embryos in Heliot et al. 2013). In mice, Hnf4a encodes a transcription factor that is required for proximal tubule development, probably by regulating proximal tubule-specific genes (Marable et al. 2018).
Where:
  HNF1B:HNF1A gene = complex of HNF1B, HNF4A gene
PMID: 30046000
Followed by: step 9

9. Expression of HNF4A during nephron development
HNF4A gene -> HNF4A
Takes place in: nucleoplasm
Positive regulators: HNF1B:HNF1A gene (active unit: HNF1B)
HNF4A is expressed in proximal tubules of developing nephrons and is required for formation of proximal tubules (inferred from mouse embryos). In the distal region of comma-shaped bodies and the proximal region of S-shaped bodies, HNF1B binds the promoter of the HNF4A gene and activates expression of HNF4A (inferred from mouse homologs). HNF4A in turn activates expression of a large number of genes encoding metabolic enzymes, transporters, and E-cadherin (CDH1), which is involved in epithelialization (inferred from mouse homologs).

10. HNF1B binds the IRX1 gene
HNF1B + IRX1 gene -> HNF1B:IRX1 gene
Takes place in: nucleoplasm
HNF1B binds several conserved sites in the 700 kb region between the IRX1 and IRX2 genes and sites upstream of the transcription start site of the IRX1 gene and activates expression of IRX1 in the intermediate region of the S-shaped body during nephron development (inferred from mouse homologs).
Where:
  HNF1B:IRX1 gene = complex of HNF1B, IRX1 gene
Followed by: step 11

11. Expression of IRX1 during nephron development
IRX1 gene -> IRX1
Takes place in: nucleoplasm
Positive regulators: HNF1B:IRX1 gene (active unit: HNF1B)
IRX1 is expressed in the intermediate region of the S-shaped body during nephron development (inferred from mouse embryos in Yu et al. 2012, Heliot et al. 2013, Massa et al. 2013). HNF1B binds near the IRX1 gene to activate expression (inferred from mouse homologs in Heliot et al. 2013, Massa et al. 2013).
PMID: 23362349, 23362348, 22510988

12. HNF1B binds the IRX2 gene
HNF1B + IRX2 gene -> HNF1B:IRX2 gene
Takes place in: nucleoplasm
HNF1B binds several conserved sites between the IRX1 and IRX2 genes and activates expression of IRX2 in the intermediate region of the S-shaped body (inferred from mouse homologs in Heliot et al. 2013). Chromatin in the intergenic region appears to form a loop that brings HNF1B to within 587 bp of the IRX2 transcription start site (inferred from mouse homologs in Heliot et al. 2013).
Where:
  HNF1B:IRX2 gene = complex of HNF1B, IRX2 gene
PMID: 23362348
Followed by: step 13

13. Expression of IRX2 during nephron development
IRX2 gene -> IRX2
Takes place in: nucleoplasm
Positive regulators: HNF1B:IRX2 gene (active unit: HNF1B)
HNF1B bound to conserved sites between the IRX2 and IRX1 genes activates expression of IRX2 in the intermediate region of the S-shaped body during development of the nephron (inferred from mouse homologs in Heliot et al. 2013). In mice, loss of Hnf1b causes complete loss of Irx2 expression in the S-shaped body (Heliot et al. 2013).
PMID: 23362348

14. HNF1B binds the DLL1 gene
HNF1B + DLL1 gene -> HNF1B:DLL1 gene
Takes place in: nucleoplasm
HNF1B binds the promoter of the Delta-like protein 1 (DLL1) gene, which encodes a ligand of the NOTCH receptor, and activates expression of DLL1 in developing nephrons (inferred from mouse homologs).
Where:
  HNF1B:DLL1 gene = complex of HNF1B, DLL1 gene
Followed by: step 15

15. Expression of DLL1 during nephron development
DLL1 gene [nucleoplasm] -> DLL1 [plasma membrane]
Positive regulators: HNF1B:DLL1 gene [nucleoplasm] (active unit: HNF1B) | LHX1 [nucleoplasm]
DLL1 is expressed in the distal regions of renal vesicles and comma-shaped bodies and in proximal regions of S-shaped bodies (inferred from mouse embryos). LHX1 activates DLL1 expression in renal vesicles (inferred from mouse homologs) then HNF1B enhances DLL1 expression in comma-shaped bodies and S-shaped bodies (inferred from mouse homologs).

16. WT1 binds the PAX2 gene
WT1 + PAX2 gene -> WT1:PAX2 gene
Takes place in: nucleoplasm
WT1 binds sites in the 5' untranslated region of the PAX2 gene and represses transcription (inferred from mouse homologs). In mouse embryos, repression of Pax2 by Wt1 is involved in podocyte specification in the proximal region of renal vesicles and later stages (Kreidberg et al. 1993).
Where:
  WT1:PAX2 gene = complex of WT1, PAX2 gene
PMID: 8395349

17. Expression of JAG1 during nephron development
JAG1 gene [nucleoplasm] -> JAG1 [plasma membrane]
Positive regulators: HNF1B [nucleoplasm]
JAG1, a ligand for NOTCH receptors, is expressed in tubules of the metanephric kidney (Crosnier et al. 2000 and inferred from mouse embryos). JAG1 is initially expressed in the distal region of renal vesicles, then HNF1B, possibly acting via DLL1 and NOTCH signaling, maintains JAG1 expression in the distal region of comma-shaped bodies and in the proximal region of S-shaped bodies (inferred from mouse homologs and embryos in Heliot et al. 2013).
PMID: 23362348

Members (13): DLL1, HNF1B, HNF4A, IRX1, IRX2, JAG1, LFNG, LHX1, PAX2, POU3F3, WNT4, WNT9B, WT1